SynGO synapse annotation of Ano2
Organism: Mus musculus
Type: Gene Ontology causal activity model
Rationale: Fig.4: "Localization of TMEM16B in mouse retina" - "PSD95, VELI3, and MPP4 are cytoplasmic adaptor proteins distributed along the plasma membrane of rod spherules and cone pedicles (Koulen et al., 1998; Stöhr et al., 2003, 2005). Double-labeling of mouse retinal sections with TMEM16B-7H10 and antibodies toward any of these adaptors revealed complete overlap of immunoreactivities within the OPL in the merged images (Figs. 4 B, 6). When cryosections were stained with TMEM16B-7H10 in conjunction with antibodies toward synaptophysin, a glycoprotein present in the membrane of photoreceptor presynaptic vesicles, the TMEM16B immunoreactivity appeared to be different from the synaptophysin-labeled vesicles (Fig. 4 B). These data suggest that TMEM16B is an integrated plasma membrane protein of photoreceptor synaptic terminal" - Based on the known transmembrane topology of the protein, the "integral component of ... membrane" term was chosen.. Experimental description: - "Mutant and wild-type C57BL/6 mice were killed by CO2 asphyxiation. "
Gene products: Ano2

Annotated activities:
1. activity of Ano2 [confocal microscopy, immunodetection assay: PMID 19474308]
   occurs in: presynaptic membrane (part of glutamatergic synapse (part of retina)) [PMID 19474308]